MNXR207022: reaction in the MetaNetX namespace

Reaction: Tryptophanyl-Glutamyl-Tyrosine (MNXM1560781) + 2 H2O (WATER) = L-glutamate (MNXM741173) + L-tryptophan (MNXM741553) + L-tyrosine (MNXM76)
Mass and charge balanced.

The same reaction in each source database:
- VMH TRPGLUTYRr: 2 Water + Tryptophanyl-Glutamyl-Tyrosine => L-glutamate + L-tyrosine + L-tryptophan
